bisphenol Z
Drosophila melanogaster, Comparative Toxicogenomics Database, MeSH C517113

Effects on cell and tissue processes:
- bisphenol Z results in decreased larval development (PMID 37269611)
- bisphenol Z affects mushroom body development (PMID 37269611)
- bisphenol Z results in decreased negative gravitaxis (PMID 37269611)
- bisphenol Z affects pupation (PMID 37269611)
